Category: transmembrane (part 2 of 2)
Organism: Homo sapiens
Source: Phobius, locational category of intercellular communication
Parent category: transmembrane predicted

Members (5358):
- ODF4, ODR4, OGFOD3, OLR1, OMA1, OPALIN, OPN1LW, OPN1MW, OPN1MW2, OPN1MW3, OPN1SW, OPN3, OPN4, OPN5, OPRD1, OPRK1, OPRL1, OPRM1, OR10A2, OR10A3, OR10A4, OR10A5, OR10A6, OR10A7, OR10AC1, OR10AD1, OR10AG1, OR10C1, OR10D3, OR10D4P, OR10G2, OR10G3, OR10G4, OR10G6, OR10G7, OR10G8, OR10G9, OR10H1, OR10H2, OR10H3, OR10H4, OR10H5, OR10J1, OR10J3, OR10J4, OR10J5, OR10J6P, OR10K1, OR10K2, OR10P1
- OR10Q1, OR10R2, OR10S1, OR10T2, OR10V1, OR10W1, OR10X1, OR10Z1, OR11A1, OR11G2, OR11H1, OR11H12, OR11H2, OR11H4, OR11H6, OR11H7, OR11L1, OR12D1, OR12D2, OR12D3, OR13A1, OR13C2, OR13C3, OR13C4, OR13C5, OR13C6P, OR13C7, OR13C8, OR13C9, OR13D1, OR13F1, OR13G1, OR13H1, OR13J1, OR14A16, OR14A2, OR14C36, OR14I1, OR14J1, OR14K1, OR14L1, OR1A1, OR1A2, OR1B1, OR1C1, OR1D2, OR1D4, OR1D5, OR1E1, OR1E2
- OR1E3, OR1F1, OR1F12P, OR1F2P, OR1G1, OR1I1, OR1J1, OR1J2, OR1J4, OR1K1, OR1L1, OR1L3, OR1L4, OR1L6, OR1L8, OR1M1, OR1N1, OR1N2, OR1P1, OR1Q1, OR1S1, OR1S2, OR2A1, OR2A12, OR2A14, OR2A2, OR2A25, OR2A4, OR2A5, OR2A7, OR2AE1, OR2AG1, OR2AG2, OR2AJ1, OR2AK2, OR2AP1, OR2AT4, OR2B11, OR2B2, OR2B3, OR2B6, OR2B8, OR2C1, OR2C3, OR2D2, OR2D3, OR2F1, OR2F2, OR2G2, OR2G3
- OR2G6, OR2H1, OR2H2, OR2I1, OR2J1, OR2J2, OR2J3, OR2K2, OR2L13, OR2L2, OR2L3, OR2L5, OR2L8, OR2M2, OR2M3, OR2M4, OR2M5, OR2M7, OR2S2, OR2T1, OR2T10, OR2T11, OR2T12, OR2T2, OR2T27, OR2T29, OR2T3, OR2T33, OR2T34, OR2T35, OR2T4, OR2T5, OR2T6, OR2T7, OR2T8, OR2V1, OR2V2, OR2W1, OR2W3, OR2W5P, OR2W6P, OR2Y1, OR2Z1, OR3A1, OR3A2, OR3A3, OR3A4P, OR4A15, OR4A16, OR4A47
- OR4A4P, OR4A5, OR4A8, OR4B1, OR4C11, OR4C12, OR4C13, OR4C15, OR4C16, OR4C3, OR4C45, OR4C46, OR4C5, OR4C6, OR4D1, OR4D10, OR4D11, OR4D2, OR4D5, OR4D6, OR4D9, OR4E1, OR4E2, OR4F15, OR4F17, OR4F21, OR4F3, OR4F4, OR4F5, OR4F6, OR4K1, OR4K13, OR4K14, OR4K15, OR4K17, OR4K2, OR4K3, OR4K5, OR4L1, OR4M1, OR4M2, OR4N2, OR4N4, OR4N5, OR4P4, OR4Q2, OR4Q3, OR4S1, OR4S2, OR4X1
- OR4X2, OR51A2, OR51A4, OR51A7, OR51B2, OR51B4, OR51B5, OR51B6, OR51D1, OR51E1, OR51E2, OR51F1, OR51F2, OR51G1, OR51G2, OR51H1, OR51I1, OR51I2, OR51J1, OR51L1, OR51M1, OR51Q1, OR51S1, OR51T1, OR51V1, OR52A1, OR52A4P, OR52A5, OR52B2, OR52B4, OR52B6, OR52D1, OR52E1, OR52E2, OR52E4, OR52E5, OR52E6, OR52E8, OR52H1, OR52I1, OR52I2, OR52J3, OR52K1, OR52K2, OR52L1, OR52L2P, OR52M1, OR52N1, OR52N2, OR52N4
- OR52N5, OR52P1, OR52R1, OR52W1, OR52Z1P, OR56A1, OR56A3, OR56A4, OR56A5, OR56B1, OR56B2, OR56B4, OR5A1, OR5A2, OR5AC1, OR5AC2, OR5AK2, OR5AK3P, OR5AL1, OR5AN1, OR5AP2, OR5AR1, OR5AS1, OR5AU1, OR5B12, OR5B17, OR5B2, OR5B21, OR5B3, OR5C1, OR5D13, OR5D14, OR5D16, OR5D18, OR5F1, OR5G3, OR5H1, OR5H14, OR5H15, OR5H2, OR5H6, OR5H8, OR5I1, OR5J2, OR5K1, OR5K2, OR5K3, OR5K4, OR5L1, OR5L2
- OR5M1, OR5M10, OR5M11, OR5M3, OR5M8, OR5M9, OR5P2, OR5P3, OR5T1, OR5T2, OR5T3, OR5V1, OR5W2, OR6A2, OR6B1, OR6B2, OR6B3, OR6C1, OR6C2, OR6C3, OR6C4, OR6C6, OR6C65, OR6C68, OR6C70, OR6C74, OR6C75, OR6C76, OR6F1, OR6J1, OR6K2, OR6K3, OR6K6, OR6M1, OR6N1, OR6N2, OR6P1, OR6Q1, OR6S1, OR6T1, OR6V1, OR6X1, OR6Y1, OR7A10, OR7A17, OR7A2P, OR7A5, OR7C1, OR7C2, OR7D2
- OR7D4, OR7E24, OR7G1, OR7G2, OR7G3, OR8A1, OR8B12, OR8B2, OR8B3, OR8B4, OR8B8, OR8D1, OR8D2, OR8D4, OR8G1, OR8G2P, OR8G3, OR8G5, OR8H1, OR8H2, OR8H3, OR8I2, OR8J1, OR8J2, OR8J3, OR8K1, OR8K3, OR8K5, OR8S1, OR8U1, OR8U3, OR8U8, OR8U9, OR9A1P, OR9A2, OR9A4, OR9G1, OR9G4, OR9G9, OR9I1, OR9K2, OR9Q1, OR9Q2, ORAI1, ORAI2, ORAI3, ORMDL1, ORMDL2, ORMDL3, OSBPL5
- OSBPL8, OSBPL9, OSMR, OST4, OSTC, OSTM1, OTOA, OTOF, OTOP1, OTOP2, OTOP3, OTULINL, OXA1L, OXER1, OXGR1, OXTR, P2RX1, P2RX2, P2RX3, P2RX4, P2RX5, P2RX6, P2RX7, P2RY1, P2RY10, P2RY11, P2RY12, P2RY13, P2RY14, P2RY2, P2RY4, P2RY6, P2RY8, P4HTM, PABIR3, PACC1, PAG1, PAM, PANK1, PANK2, PANX1, PANX2, PANX3, PAOX, PAPOLG, PAPPA-AS1, PAQR3, PAQR4, PAQR5, PAQR6
- PAQR7, PAQR8, PAQR9, PARL, PARM1, PARP16, PARP3, PBOV1, PBXIP1, PCDH1, PCDH10, PCDH11X, PCDH11Y, PCDH12, PCDH15, PCDH17, PCDH18, PCDH19, PCDH20, PCDH7, PCDH8, PCDH9, PCDHA1, PCDHA10, PCDHA11, PCDHA12, PCDHA13, PCDHA2, PCDHA3, PCDHA4, PCDHA5, PCDHA6, PCDHA7, PCDHA8, PCDHA9, PCDHAC1, PCDHAC2, PCDHB1, PCDHB10, PCDHB11, PCDHB12, PCDHB13, PCDHB14, PCDHB15, PCDHB16, PCDHB18P, PCDHB2, PCDHB3, PCDHB4, PCDHB5
- PCDHB6, PCDHB7, PCDHB8, PCDHB9, PCDHGA1, PCDHGA10, PCDHGA11, PCDHGA12, PCDHGA2, PCDHGA3, PCDHGA4, PCDHGA5, PCDHGA6, PCDHGA7, PCDHGA8, PCDHGA9, PCDHGB1, PCDHGB2, PCDHGB3, PCDHGB4, PCDHGB5, PCDHGB6, PCDHGB7, PCDHGC3, PCDHGC4, PCDHGC5, PCNX1, PCNX2, PCNX3, PCNX4, PCSK4, PCSK5, PCSK7, PDCD1, PDCD1LG2, PDE3A, PDE3B, PDE6A, PDE6B, PDE6C, PDGFRA, PDGFRB, PDPN, PDXK, PDZK1IP1, PEAR1, PECAM1, PEDS1, PEMT, PERP
- PET100, PEX10, PEX11A, PEX11B, PEX11G, PEX13, PEX14, PEX16, PEX2, PGAP1, PGAP2, PGAP3, PGAP4, PGAP6, PGBD4, PGBD5, PGR, PGRMC1, PGRMC2, PHEX, PHKG1, PHKG2, PHTF1, PHTF2, PI16, PI4KA, PIANP, PIEZO1, PIEZO2, PIGA, PIGB, PIGC, PIGF, PIGG, PIGH, PIGK, PIGM, PIGN, PIGO, PIGP, PIGQ, PIGR, PIGS, PIGT, PIGU, PIGV, PIGW, PIGX, PIGY, PIGZ
- PIK3IP1, PILRA, PILRB, PIP4P1, PIP4P2, PIRT, PKD1, PKD1L1, PKD1L1-AS1, PKD1L2, PKD1L3, PKD2, PKD2L1, PKD2L2, PKDREJ, PKHD1, PKHD1L1, PLA2G6, PLA2R1, PLAAT1, PLAAT2, PLAAT3, PLAAT4, PLB1, PLD3, PLD4, PLD5, PLD6, PLEKHB2, PLEKHH2, PLLP, PLN, PLP1, PLP2, PLPP1, PLPP2, PLPP3, PLPP4, PLPP5, PLPP6, PLPP7, PLPPR1, PLPPR2, PLPPR3, PLPPR4, PLPPR5, PLSCR2, PLSCR4, PLVAP, PLXDC1
- PLXDC2, PLXNA1, PLXNA2, PLXNA3, PLXNA4, PLXNB1, PLXNB2, PLXNB3, PLXNC1, PLXND1, PMEL, PMEPA1, PMIS2, PMP22, PNKD, PNLDC1, PNPLA6, PNPLA7, PNPLA8, PODXL, PODXL2, POLE, POM121, POM121C, POMGNT1, POMK, POMT1, POMT2, POPDC1, POPDC2, POPDC3, POR, PORCN, POTEE, POTEF, POTEG, POTEI, POTEJ, POTEM, PPM1L, PPP1R3A, PPP1R3F, PPP4R3A, PRAF2, PREB, PRIMA1, PRLHR, PRLR, PRNP, PROCR
- PROKR1, PROKR2, PROM1, PROM2, PRPH2, PRR7, PRRG1, PRRG2, PRRG3, PRRG4, PRRT1, PRRT1B, PRRT2, PRRT3, PRRT4, PRSS45P, PRSS8, PRTG, PRUNE2, PRXL2A, PSD2, PSEN1, PSEN2, PSENEN, PSKH1, PSKH2, PSMD1, PSMD2, PTAFR, PTCH1, PTCH2, PTCHD1, PTCHD3, PTCHD4, PTDSS1, PTDSS2, PTGDR, PTGDR2, PTGER1, PTGER2, PTGER3, PTGER4, PTGES, PTGFR, PTGFRN, PTGIR, PTH1R, PTH2R, PTK7, PTPMT1
- PTPN1, PTPN2, PTPN5, PTPRA, PTPRB, PTPRC, PTPRCAP, PTPRD, PTPRE, PTPRF, PTPRG, PTPRH, PTPRJ, PTPRK, PTPRM, PTPRN, PTPRN2, PTPRO, PTPRQ, PTPRR, PTPRS, PTPRT, PTPRU, PTPRZ1, PTRH2, PTTG1IP, PVR, PVRIG, PXMP2, PXMP4, QPCTL, QRFP, QRFPR, QSOX1, QSOX2, RAB5IF, RABAC1, RABGAP1, RABGAP1L, RAET1E, RAET1G, RAET1L, RALGAPA1, RALGAPA2, RALGPS1, RAMP1, RAMP2, RAMP3, RAPGEF4, RCE1
- RDH10, RDH16, REC8, RECK, REELD1, REEP1, REEP2, REEP3, REEP4, REEP5, REEP6, RELL1, RELL2, RELT, RER1, RET, RETREG1, RETREG2, RETREG3, RFT1, RGR, RGS9BP, RGSL1, RHAG, RHBDD1, RHBDD2, RHBDD3, RHBDF1, RHBDF2, RHBDL1, RHBDL2, RHBDL3, RHBG, RHCE, RHCG, RHD, RHEX, RHO, RHOT1, RHOT2, RIC1, RIC3, RMDN2, RMDN3, RMND1, RNASEK, RNF103, RNF121, RNF122, RNF128
- RNF13, RNF130, RNF133, RNF139, RNF144A, RNF144B, RNF145, RNF148, RNF149, RNF150, RNF152, RNF167, RNF170, RNF175, RNF180, RNF182, RNF183, RNF185, RNF186, RNF19A, RNF19B, RNF213, RNF215, RNF217, RNF222, RNF223, RNF225, RNF24, RNF26, RNF32-DT, RNF43, RNF5, RNFT1, RNFT2, ROBO1, ROBO2, ROBO3, ROBO4, ROM1, ROMO1, ROR1, ROR2, ROS1, RPAP1, RPAP2, RPN1, RPN2, RPP38-DT, RPRM, RPRML
- RPTOR, RRBP1, RRH, RRM2, RRM2B, RRP12, RSAD2, RSPO3, RTL1, RTN1, RTN2, RTN3, RTN4, RTP1, RTP2, RTP3, RTP4, RTP5, RUSF1, RXFP1, RXFP2, RXFP3, RXFP4, RYK, RYR1, RYR2, RYR3, S100A10, S1PR1, S1PR2, S1PR3, S1PR4, S1PR5, SACM1L, SAMD8, SARAF, SAYSD1, SC5D, SCAI, SCAMP1, SCAMP2, SCAMP3, SCAMP4, SCAMP5, SCAP, SCARA3, SCARA5, SCARB1, SCARB2, SCARF1
- SCARF2, SCART1, SCCPDH, SCD, SCD5, SCIMP, SCN10A, SCN11A, SCN1A, SCN1B, SCN2A, SCN2B, SCN3A, SCN3B, SCN4A, SCN4B, SCN5A, SCN7A, SCN8A, SCN9A, SCNN1A, SCNN1B, SCNN1D, SCNN1G, SCO1, SCO2, SCTR, SDAD1, SDC1, SDC2, SDC3, SDC4, SDCBP, SDHC, SDK1, SDK2, SDR16C5, SDR42E1, SDR42E2, SEC11A, SEC11B, SEC11C, SEC22A, SEC22B, SEC22C, SEC24A, SEC61A1, SEC61A2, SEC61B, SEC61G
- SEC62, SEC63, SECTM1, SEL1L, SEL1L2, SEL1L3, SELE, SELENOI, SELENOK, SELENOS, SELENOT, SELL, SELP, SELPLG, SEMA3D, SEMA4A, SEMA4B, SEMA4C, SEMA4D, SEMA4F, SEMA4G, SEMA5A, SEMA5B, SEMA6A, SEMA6B, SEMA6C, SEMA6D, SEMA7A, SERF1A, SERINC1, SERINC2, SERINC3, SERINC4, SERINC5, SERP1, SERP2, SERPINB11, SERPINB3, SERPINB4, SERPINB7, SERTM1, SERTM2, SEZ6, SEZ6L, SEZ6L2, SF3B1, SFI1, SFT2D1, SFT2D2, SFT2D3
- SFTPC, SFXN1, SFXN2, SFXN3, SFXN4, SFXN5, SGCA, SGCB, SGCD, SGCE, SGCG, SGCZ, SGMS1, SGMS2, SGPL1, SGPP1, SGPP2, SH2D1B, SH3TC1, SHISA2, SHISA3, SHISA4, SHISA5, SHISA6, SHISA8, SHISA9, SHISAL1, SHISAL2A, SHISAL2B, SI, SIDT1, SIDT2, SIGIRR, SIGLEC1, SIGLEC10, SIGLEC11, SIGLEC12, SIGLEC14, SIGLEC15, SIGLEC16, SIGLEC5, SIGLEC6, SIGLEC7, SIGLEC8, SIGLEC9, SIGLECL1, SIGMAR1, SIRPA, SIRPB1, SIRPB2
- SIRPD, SIRPG, SIT1, SKIC3, SKIDA1, SLAMF1, SLAMF6, SLAMF7, SLAMF8, SLAMF9, SLC10A1, SLC10A2, SLC10A3, SLC10A4, SLC10A5, SLC10A6, SLC10A7, SLC11A1, SLC11A2, SLC12A1, SLC12A2, SLC12A3, SLC12A4, SLC12A5, SLC12A6, SLC12A7, SLC12A8, SLC12A9, SLC13A1, SLC13A2, SLC13A3, SLC13A4, SLC13A5, SLC14A1, SLC14A2, SLC15A1, SLC15A2, SLC15A3, SLC15A4, SLC15A5, SLC16A1, SLC16A10, SLC16A11, SLC16A12, SLC16A13, SLC16A14, SLC16A2, SLC16A3, SLC16A4, SLC16A5
- SLC16A6, SLC16A7, SLC16A8, SLC16A9, SLC17A1, SLC17A2, SLC17A3, SLC17A4, SLC17A5, SLC17A6, SLC17A7, SLC17A8, SLC17A9, SLC18A1, SLC18A2, SLC18A3, SLC18B1, SLC19A1, SLC19A2, SLC19A3, SLC1A1, SLC1A2, SLC1A3, SLC1A4, SLC1A5, SLC1A6, SLC1A7, SLC20A1, SLC20A2, SLC22A1, SLC22A10, SLC22A11, SLC22A12, SLC22A13, SLC22A14, SLC22A15, SLC22A16, SLC22A17, SLC22A2, SLC22A20P, SLC22A23, SLC22A24, SLC22A25, SLC22A3, SLC22A31, SLC22A4, SLC22A5, SLC22A6, SLC22A7, SLC22A8
- SLC22A9, SLC23A1, SLC23A2, SLC23A3, SLC24A1, SLC24A2, SLC24A3, SLC24A4, SLC24A5, SLC25A17, SLC25A18, SLC25A2, SLC25A20, SLC25A22, SLC25A23, SLC25A26, SLC25A3, SLC25A31, SLC25A33, SLC25A34, SLC25A35, SLC25A39, SLC25A4, SLC25A40, SLC25A42, SLC25A43, SLC25A44, SLC25A45, SLC25A46, SLC25A48, SLC25A5, SLC25A51, SLC25A52, SLC25A6, SLC26A1, SLC26A10P, SLC26A11, SLC26A2, SLC26A3, SLC26A4, SLC26A5, SLC26A6, SLC26A7, SLC26A8, SLC26A9, SLC27A2, SLC27A3, SLC27A5, SLC27A6, SLC28A1
- SLC28A2, SLC28A3, SLC29A1, SLC29A2, SLC29A3, SLC29A4, SLC2A1, SLC2A10, SLC2A11, SLC2A12, SLC2A13, SLC2A14, SLC2A2, SLC2A3, SLC2A4, SLC2A5, SLC2A6, SLC2A7, SLC2A8, SLC2A9, SLC30A1, SLC30A10, SLC30A2, SLC30A3, SLC30A4, SLC30A5, SLC30A6, SLC30A7, SLC30A8, SLC30A9, SLC31A1, SLC31A2, SLC32A1, SLC33A1, SLC34A1, SLC34A2, SLC34A3, SLC35A1, SLC35A2, SLC35A3, SLC35A4, SLC35A5, SLC35B1, SLC35B2, SLC35B3, SLC35B4, SLC35C1, SLC35C2, SLC35D1, SLC35D2
- SLC35D3, SLC35E1, SLC35E2A, SLC35E2B, SLC35E3, SLC35E4, SLC35F1, SLC35F2, SLC35F3, SLC35F4, SLC35F5, SLC35F6, SLC35G1, SLC35G2, SLC35G3, SLC35G4, SLC35G5, SLC35G6, SLC36A1, SLC36A2, SLC36A3, SLC36A4, SLC37A1, SLC37A2, SLC37A3, SLC37A4, SLC38A1, SLC38A10, SLC38A11, SLC38A2, SLC38A3, SLC38A4, SLC38A5, SLC38A6, SLC38A7, SLC38A8, SLC38A9, SLC39A1, SLC39A10, SLC39A11, SLC39A12, SLC39A13, SLC39A14, SLC39A2, SLC39A3, SLC39A4, SLC39A5, SLC39A6, SLC39A7, SLC39A8
- SLC39A9, SLC3A1, SLC3A2, SLC40A1, SLC41A1, SLC41A2, SLC41A3, SLC43A1, SLC43A2, SLC43A3, SLC44A1, SLC44A2, SLC44A3, SLC44A4, SLC44A5, SLC45A1, SLC45A2, SLC45A3, SLC45A4, SLC46A1, SLC46A2, SLC46A3, SLC47A1, SLC47A2, SLC48A1, SLC49A3, SLC49A4, SLC4A1, SLC4A10, SLC4A11, SLC4A2, SLC4A3, SLC4A4, SLC4A5, SLC4A7, SLC4A8, SLC4A9, SLC50A1, SLC51A, SLC51B, SLC52A1, SLC52A2, SLC52A3, SLC5A1, SLC5A10, SLC5A11, SLC5A12, SLC5A2, SLC5A3, SLC5A4
- SLC5A5, SLC5A6, SLC5A7, SLC5A8, SLC5A9, SLC66A1, SLC66A1LP, SLC66A2, SLC66A3, SLC67A1, SLC6A1, SLC6A11, SLC6A12, SLC6A13, SLC6A14, SLC6A15, SLC6A16, SLC6A17, SLC6A18, SLC6A19, SLC6A2, SLC6A20, SLC6A3, SLC6A4, SLC6A5, SLC6A6, SLC6A7, SLC6A8, SLC6A9, SLC7A1, SLC7A10, SLC7A11, SLC7A13, SLC7A14, SLC7A2, SLC7A3, SLC7A4, SLC7A5, SLC7A5P1, SLC7A5P2, SLC7A6, SLC7A7, SLC7A8, SLC7A9, SLC8A1, SLC8A2, SLC8A3, SLC8B1, SLC9A1, SLC9A2
- SLC9A3, SLC9A4, SLC9A5, SLC9A6, SLC9A7, SLC9A8, SLC9A9, SLC9B1, SLC9B1P1, SLC9B2, SLC9C1, SLC9C2, SLCO1A2, SLCO1B1, SLCO1B3, SLCO1B7, SLCO1C1, SLCO2A1, SLCO2B1, SLCO3A1, SLCO4A1, SLCO4C1, SLCO5A1, SLCO6A1, SLF1, SLFN12L, SLITRK1, SLITRK2, SLITRK3, SLITRK4, SLITRK5, SLITRK6, SLMAP, SLN, SMAGP, SMCO2, SMCO4, SMDT1, SMG5, SMIM1, SMIM10, SMIM10L2A, SMIM10L2B, SMIM11, SMIM12, SMIM13, SMIM14, SMIM15, SMIM17, SMIM18
- SMIM19, SMIM2, SMIM20, SMIM21, SMIM22, SMIM24, SMIM26, SMIM27, SMIM28, SMIM29, SMIM3, SMIM30, SMIM32, SMIM33, SMIM34, SMIM35, SMIM36, SMIM38, SMIM39, SMIM40, SMIM41, SMIM5, SMIM7, SMIM8, SMIM9, SMLR1, SMO, SMOX, SMPD1, SMPD2, SMPD3, SMPD4, SMYD4, SND1-IT1, SNN, SNORC, SNPH, SNX1, SNX13, SNX14, SNX19, SOAT1, SOAT2, SORCS1, SORCS2, SORCS3, SORL1, SORT1, SPAAR, SPACA1
- SPACA3, SPACA6, SPAG4, SPAM1, SPAST, SPATA31A1, SPATA31A3, SPATA31A5, SPATA31A6, SPATA31A7, SPATA31C1, SPATA31C2, SPATA31D1, SPATA31D3, SPATA31D4, SPATA31E1, SPATA31F1, SPATA31F3, SPATA31J1, SPATA9, SPCS1, SPCS2, SPCS3, SPEM1, SPEM2, SPEM3, SPG11, SPG7, SPINT1, SPINT2, SPN, SPNS1, SPNS2, SPNS3, SPPL2A, SPPL2B, SPPL2C, SPPL3, SPRED1, SPRED2, SPRY1, SPRY2, SPRY3, SPRY4, SPTLC1, SPTLC2, SPTSSA, SPTSSB, SQLE, SRD5A1
- SRD5A2, SRD5A3, SREBF1, SREBF2, SRPRB, SSMEM1, SSPN, SSR1, SSR2, SSR3, SSTR1, SSTR2, SSTR3, SSTR4, SSTR5, ST14, ST3GAL2, ST3GAL3, ST3GAL5, ST3GAL6, ST6GAL2, ST6GALNAC4, ST6GALNAC6, ST7, ST7L, ST8SIA1, ST8SIA3, ST8SIA5, STAB1, STAB2, STARD3, STARD3NL, STEAP1, STEAP1B, STEAP2, STEAP3, STEAP4, STIM1, STIMATE, STING1, STK40, STOM, STOML1, STOML3, STON2, STRA6, STRIT1, STS, STT3A, STT3B
- STUM, STX10, STX12, STX16, STX17, STX18, STX1A, STX1B, STX2, STX3, STX4, STX5, STX6, STX7, STX8, STXBP5L, STYK1, STYXL2, SUCNR1, SUCO, SUN1, SUN2, SUN3, SUN5, SURF1, SURF4, SUSD1, SUSD2, SUSD3, SUSD4, SUSD5, SUSD6, SV2A, SV2B, SV2C, SVOP, SVOPL, SYBU, SYNDIG1, SYNDIG1L, SYNE1, SYNE2, SYNE3, SYNE4, SYNGR1, SYNGR2, SYNGR3, SYNGR4, SYNJ2, SYNJ2BP
- SYNPR, SYP, SYPL1, SYPL2, SYS1, SYT1, SYT10, SYT11, SYT12, SYT14, SYT14P1, SYT16, SYT2, SYT3, SYT4, SYT5, SYT6, SYT7, SYT8, SYT9, SYVN1, TAAR1, TAAR2, TAAR3P, TAAR5, TAAR6, TAAR8, TAAR9, TACR1, TACR2, TACR3, TACSTD2, TAFA5, TAFAZZIN, TANGO6, TAOK2, TAP1, TAP2, TAPBP, TAPBPL, TAPT1, TARM1, TAS1R1, TAS1R2, TAS1R3, TAS2R1, TAS2R10, TAS2R13, TAS2R14, TAS2R16
- TAS2R19, TAS2R20, TAS2R3, TAS2R30, TAS2R31, TAS2R38, TAS2R39, TAS2R4, TAS2R40, TAS2R41, TAS2R42, TAS2R43, TAS2R45, TAS2R46, TAS2R5, TAS2R50, TAS2R60, TAS2R7, TAS2R8, TAS2R9, TBC1D19, TBC1D20, TBC1D32, TBC1D5, TBXA2R, TBXAS1, TCIRG1, TCP11, TCTA, TCTN2, TCTN3, TDRKH, TECR, TECRL, TECTA, TEDDM1, TEK, TELO2, TENM1, TENM2, TENM3, TENM4, TENT4A, TEPSIN, TEX10, TEX2, TEX261, TEX28, TEX29, TEX38
- TEX46, TEX50, TEX51, TFR2, TFRC, TGFA, TGFBR1, TGFBR2, TGFBR3, TGFBR3L, TGOLN2, THBD, THSD1, THSD7A, THSD7B, TIE1, TIGIT, TIMD4, TIMM17B, TIMM21, TIMM22, TIMM23, TIMM23B, TIMM50, TLCD1, TLCD2, TLCD3A, TLCD3B, TLCD4, TLCD5, TLR1, TLR10, TLR2, TLR3, TLR4, TLR5, TLR6, TLR7, TLR8, TM2D1, TM2D2, TM2D3, TM4SF1, TM4SF18, TM4SF19, TM4SF20, TM4SF4, TM4SF5, TM6SF1, TM6SF2
- TM7SF2, TM7SF3, TM9SF1, TM9SF2, TM9SF3, TM9SF4, TMBIM1, TMBIM4, TMBIM6, TMC1, TMC2, TMC3, TMC4, TMC5, TMC6, TMC7, TMC8, TMCC1, TMCC2, TMCC3, TMCO1, TMCO2, TMCO3, TMCO4, TMCO5A, TMCO5B, TMCO6, TMDD1, TMED1, TMED10, TMED2, TMED3, TMED4, TMED5, TMED6, TMED7, TMED9, TMEFF1, TMEFF2, TMEM100, TMEM101, TMEM104, TMEM105, TMEM106A, TMEM106B, TMEM106C, TMEM107, TMEM108, TMEM109, TMEM114
- TMEM115, TMEM116, TMEM117, TMEM119, TMEM120A, TMEM120B, TMEM121, TMEM121B, TMEM123, TMEM125, TMEM126A, TMEM126B, TMEM127, TMEM128, TMEM129, TMEM130, TMEM131, TMEM131L, TMEM132A, TMEM132B, TMEM132C, TMEM132D, TMEM132E, TMEM134, TMEM135, TMEM138, TMEM139, TMEM140, TMEM141, TMEM143, TMEM144, TMEM145, TMEM147, TMEM14A, TMEM14B, TMEM14C, TMEM14DP, TMEM14EP, TMEM150A, TMEM150B, TMEM150C, TMEM151A, TMEM151B, TMEM154, TMEM156, TMEM158, TMEM160, TMEM161A, TMEM161B, TMEM163
- TMEM164, TMEM165, TMEM167A, TMEM167B, TMEM168, TMEM169, TMEM17, TMEM170A, TMEM170B, TMEM171, TMEM174, TMEM175, TMEM176A, TMEM176B, TMEM177, TMEM178A, TMEM178B, TMEM179, TMEM179B, TMEM18, TMEM181, TMEM182, TMEM183A, TMEM183BP, TMEM184A, TMEM184B, TMEM184C, TMEM185A, TMEM185B, TMEM186, TMEM187, TMEM19, TMEM190, TMEM191A, TMEM191B, TMEM191C, TMEM192, TMEM196, TMEM198, TMEM200A, TMEM200B, TMEM200C, TMEM201, TMEM202, TMEM203, TMEM204, TMEM205, TMEM207, TMEM208, TMEM209
- TMEM210, TMEM212, TMEM213, TMEM214, TMEM215, TMEM216, TMEM217, TMEM218, TMEM219, TMEM220, TMEM221, TMEM222, TMEM223, TMEM225, TMEM225B, TMEM229A, TMEM229B, TMEM230, TMEM231, TMEM232, TMEM233, TMEM234, TMEM235, TMEM236, TMEM237, TMEM238, TMEM238L, TMEM239, TMEM240, TMEM241, TMEM242, TMEM243, TMEM244, TMEM245, TMEM247, TMEM248, TMEM249, TMEM25, TMEM250, TMEM252, TMEM253, TMEM254, TMEM255A, TMEM255B, TMEM256, TMEM258, TMEM259, TMEM26, TMEM260, TMEM262
- TMEM265, TMEM266, TMEM267, TMEM268, TMEM269, TMEM270, TMEM271, TMEM272, TMEM273, TMEM275, TMEM278, TMEM30A, TMEM30B, TMEM30CP, TMEM31, TMEM33, TMEM35A, TMEM35B, TMEM37, TMEM38A, TMEM38B, TMEM39A, TMEM39B, TMEM40, TMEM41A, TMEM41B, TMEM42, TMEM43, TMEM44, TMEM45A, TMEM45B, TMEM47, TMEM50A, TMEM50B, TMEM51, TMEM52, TMEM52B, TMEM53, TMEM54, TMEM59, TMEM59L, TMEM60, TMEM61, TMEM62, TMEM63A, TMEM63B, TMEM63C, TMEM64, TMEM65, TMEM67
- TMEM68, TMEM69, TMEM70, TMEM71, TMEM72, TMEM74, TMEM74B, TMEM78, TMEM79, TMEM80, TMEM81, TMEM82, TMEM86A, TMEM86B, TMEM87A, TMEM87B, TMEM88, TMEM89, TMEM8B, TMEM9, TMEM91, TMEM92, TMEM94, TMEM95, TMEM97, TMEM98, TMEM9B, TMIE, TMIGD1, TMIGD2, TMIGD3, TMPO, TMPPE, TMPRSS11A, TMPRSS11B, TMPRSS11D, TMPRSS11E, TMPRSS11F, TMPRSS12, TMPRSS13, TMPRSS15, TMPRSS2, TMPRSS3, TMPRSS4, TMPRSS5, TMPRSS6, TMPRSS7, TMPRSS9, TMT1A, TMTC1
- TMTC2, TMTC3, TMTC4, TMUB1, TMUB2, TMX1, TMX2, TMX3, TMX4, TNF, TNFRSF10A, TNFRSF10B, TNFRSF10C, TNFRSF10D, TNFRSF11A, TNFRSF12A, TNFRSF13B, TNFRSF13C, TNFRSF14, TNFRSF17, TNFRSF18, TNFRSF19, TNFRSF1A, TNFRSF1B, TNFRSF21, TNFRSF25, TNFRSF4, TNFRSF8, TNFRSF9, TNFSF10, TNFSF11, TNFSF13, TNFSF13B, TNFSF14, TNFSF15, TNFSF18, TNFSF4, TNFSF8, TNFSF9, TNMD, TOMM20, TOMM20L, TOMM22, TOMM5, TOMM7, TOMM70, TOMT, TOR1AIP1, TOR1AIP2, TOR4A
- TP53I11, TP53I13, TPBG, TPBGL, TPCN1, TPCN2, TPO, TPRA1, TPSG1, TPTE, TPTE2, TPTE2P1, TRABD, TRABD2A, TRABD2B, TRAC, TRAF3IP3, TRAM1, TRAM1L1, TRAM2, TRARG1, TRAT1, TRBC1, TRBC2, TRDC, TRDN, TREM1, TREM2, TREML1, TREML2, TREML4, TREX1, TRGC1, TRGC2, TRHDE, TRHR, TRIL, TRIM13, TRIM59, TRIQK, TRMT2B, TRPA1, TRPC1, TRPC3, TRPC4, TRPC4AP, TRPC5, TRPC6, TRPC7, TRPM1
- TRPM2, TRPM3, TRPM4, TRPM5, TRPM6, TRPM7, TRPM8, TRPV1, TRPV2, TRPV3, TRPV4, TRPV5, TRPV6, TRRAP, TSBP1, TSC1, TSC2, TSHR, TSNARE1, TSPAN1, TSPAN10, TSPAN11, TSPAN12, TSPAN13, TSPAN14, TSPAN15, TSPAN16, TSPAN17, TSPAN18, TSPAN19, TSPAN2, TSPAN3, TSPAN31, TSPAN32, TSPAN33, TSPAN4, TSPAN5, TSPAN6, TSPAN7, TSPAN8, TSPAN9, TSPO, TSPO2, TSR3, TSSK1B, TSSK2, TTC3, TTMP, TTTY13, TTYH1
- TTYH2, TTYH3, TUSC3, TVP23A, TVP23B, TVP23C, TXNDC11, TXNDC15, TXNDC16, TYR, TYRO3, TYROBP, TYRP1, TYW1, TYW1B, UBA1, UBA7, UBAC2, UBE2J1, UBE2J2, UBIAD1, UBR1, UBR3, UBR4, UBXN4, UBXN8, UGCG, UGGT1, UGT1A1, UGT1A10, UGT1A3, UGT1A4, UGT1A5, UGT1A6, UGT1A7, UGT1A8, UGT1A9, UGT2A1, UGT2A2, UGT2A3, UGT2B10, UGT2B11, UGT2B15, UGT2B17, UGT2B28, UGT2B4, UGT2B7, UGT3A1, UGT3A2, UGT8
- ULBP1, ULBP2, ULK4, UMODL1, UNC50, UNC5A, UNC5B, UNC5C, UNC5CL, UNC5D, UNC79, UNC93A, UNC93B1, UPK1A, UPK1B, UPK2, UPK3A, UPK3BL1, UPK3BL2, UQCC1, UQCC3, UQCC4, UQCC5, UQCR10, UQCR11, UQCRQ, USE1, USH2A, USP19, USP30, UST, UTS2R, VAMP1, VAMP2, VAMP3, VAMP4, VAMP5, VAMP7, VAMP8, VANGL1, VANGL2, VAPA, VAPB, VASN, VCAM1, VEZT, VIPR1, VIPR2, VKORC1, VKORC1L1
- VLDLR, VMA12, VMA21, VMP1, VN1R1, VN1R17P, VN1R2, VN1R3, VN1R4, VN1R5, VNN2, VOPP1, VPS33A, VPS33B, VRK2, VSIG1, VSIG10, VSIG10L, VSIG10L2, VSIG2, VSIG4, VSIG8, VSIR, VSTM1, VSTM4, VSTM5, VTCN1, VTI1A, VTI1B, WBP1, WBP1L, WDFY3, WDFY4, WDR11, WDR83OS, WFDC11, WFDC8, WFDC9, WFS1, WLS, WNK4, WNT2B, XCR1, XG, XK, XKR3, XKR4, XKR5, XKR6, XKR7
- XKR8, XKR9, XKRX, XKRY, XPR1, XXYLT1, YIF1A, YIF1B, YIPF1, YIPF2, YIPF3, YIPF4, YIPF5, YIPF6, YIPF7, YME1L1, ZACN, ZAN, ZBTB8B, ZDHHC1, ZDHHC11, ZDHHC11B, ZDHHC12, ZDHHC13, ZDHHC14, ZDHHC15, ZDHHC16, ZDHHC17, ZDHHC18, ZDHHC19, ZDHHC2, ZDHHC20, ZDHHC21, ZDHHC22, ZDHHC23, ZDHHC24, ZDHHC3, ZDHHC4, ZDHHC5, ZDHHC6, ZDHHC7, ZDHHC8, ZDHHC9, ZFPL1, ZFYVE27, ZGRF1, ZMPSTE24, ZMYND12, ZNF358, ZNF618
- ZNRF3, ZNRF4, ZP1, ZP2, ZP3, ZP4, ZPLD1, ZSWIM1